rerea (ZFIN:ZDB-GENE-060718-1)
GO-CAM causal activity model. Organism: Danio rerio.

Annotated activities:
- rerea acts causally upstream of or within inner ear development [mutant phenotype: PMID 16754885]
- rerea acts causally upstream of or within cartilage morphogenesis [mutant phenotype: PMID 25340762]
- rerea acts causally upstream of or within pharyngeal system development [genetic interaction: PMID 17576618]
- rerea acts causally upstream of or within regulation of fibroblast growth factor receptor signaling pathway [genetic interaction: PMID 17576618]
- rerea acts causally upstream of or within cartilage development [mutant phenotype: PMID 16754885]
- rerea acts causally upstream of or within negative regulation of smoothened signaling pathway [mutant phenotype: PMID 24385484]
- rerea has transcription corepressor binding [mutant phenotype: PMID 17576618]